Subunit: NUDT21
Organism: Homo sapiens

Complexes listed under this subunit:
NUDT21 x2 [PDB; PDB:5r67, PDB:5r66, PDB:5r4t, PDB:3mdi, PDB:5r4r, PDB:5r4u, PDB:5r4p, PDB:2j8q]
mRNA cleavage factor I(m) complex, CPSF7 variant: NUDT21 x2, CPSF7 x2 [ComplexPortal, PDB, hu.MAP; PMID 21295486, 18445629, 14755292, 20695905; PDB:3mdi, PDB:3n9u, PDB:3bho, PDB:2j8q, PDB:2cl3, PDB:3bap, PDB:3mdg]